Automatic matches of the figure's words to Homo sapiens gene names (unchecked): PTEN, RAC1, RAB8A, RAB13

Caption: Insulin signaling pathway in skeletal muscle and role of ROS and redox sensitive systems. Insulin binds its receptor leading to activation of IRS and production of O2•− via NOX enzymes, which is dismutated by SOD to form H2O2 that can enter the cell via aquaporins. Mitochondria also produce H2O2 that participate in the insulin signaling cascade. PTP1B is a negative regulator of insulin, acting through inhibition of IRS phosphorylation. Physiological levels of H2O2 inhibit PTP1B, thereby augmenting insulin’s downstream actions on PI3K and MAPK. MAPK activation leads to cell proliferation and growth. IRS also activates PI3K which mediates many of insulin’s action on cellular metabolism. PI3K mediates the conversion of PIP2 to PIP3, which activates PDK and mTORC2 to activate Akt. H2O2 can also augment activation of Akt at physiological levels. Akt activates mTOR leading to increased protein synthesis and inhibits AS160 and GSK3 which lead to GLUT4 translocation and activation of glycogen synthase (GS) to promote glycogen synthesis. AS160 mediates GLUT4 translocation through its action on Rab8a and Rab13, which is complemented by Rac1 activation by PI3K. GSK3 is also involved in regulation of transcription factors like activation of NF-κB and Nrf2 which are involved in positive regulation of inflammatory signaling and anabolic metabolism, respectively. Akt activation also inhibits FOXO transcription factors, thereby inhibiting catabolic metabolic processes like gluconeogenesis. As shown, physiologic level of ROS are crucial for modulating both negative regulators of the insulin signaling cascade, as well as augmenting activation of key players like Akt and IR phosphorylation. Solid black arrows represent activation or phosphorylation; dashed arrows indicate conversion of molecules or processes involving translocation across the cell; orange arrows denote ROS/redox signaling; blue nodes represent key stages in insulin-dependent signaling; purple, pink, and teal nodes show transcription factors and respective boxes reflect the broad outcomes of this transcriptional regulation; dark red nodes represent negative regulators of insulin signaling
Paper: Redox Homeostasis in Metabolic Syndrome and Type II Diabetes: Role of Skeletal Muscle and Impact of Gold-Standard Treatments. Mia S. Wilkinson, et al. Int J Mol Sci. 2025 Nov;26(21). PMC12610530, F1
Pathway figure: Insulin signaling pathway in skeletal muscle and role of ROS and redox sensitive systems
